MNXR204602: reaction in the MetaNetX namespace

Reaction: NADH (MNXM10) + digitoxin (MNXM1105848) + H(+) (MNXM1) = 20,22-Dihydrodigitoxin (MNXM1560591) + NAD(+) (MNXM8)
Mass and charge balanced.
Compounds:
- NADH (MNXM10; chebi:57945), C21H27N7O14P2, charge -2, SMILES NC(=O)C1=CN([C@@H]2O[C@H](COP(=O)([O-])OP(=O)([O-])OC[C@H]3O[C@@H](N4C=NC5=C4N=CN=C5N)[C@H](O)[C@@H]3O)[C@@H](O)[C@H]2O)C=CC1
- digitoxin (MNXM1105848; chebi:145796), C41H63O13, charge -1, SMILES C[C@H]1O[C@@H](O[C@H]2[C@@H](O)C[C@H](O[C@H]3[C@@H](O)C[C@H](O[C@H]4CC[C@@]5(C)[C@H](CC[C@@H]6[C@@H]5CC[C@]5(C)[C@@H](C7=CC(=O)O[CH-]7)CC[C@]65O)C4)O[C@@H]3C)O[C@@H]2C)C[C@H](O)[C@@H]1O
- H(+) (MNXM1; mnx:PROTON), H, charge 1, SMILES [H+]
- 20,22-Dihydrodigitoxin (MNXM1560591; vmhM:dihydro_digitoxin), C41H65O13, charge -1, SMILES C[C@H]1O[C@@H](O[C@H]2[C@@H](O)C[C@H](O[C@H]3[C@@H](O)C[C@H](O[C@H]4CC[C@@]5(C)[C@H](CC[C@@H]6[C@@H]5CC[C@]5(C)[C@H](C7COC(=O)C7)CC[C@]65O)C4)O[C@@H]3C)O[C@@H]2C)C[C@H](O)[C@@H]1[O-]
- NAD(+) (MNXM8; chebi:57540), C21H26N7O14P2, charge -1, SMILES NC(=O)C1=CC=C[N+]([C@@H]2O[C@H](COP(=O)([O-])OP(=O)([O-])OC[C@H]3O[C@@H](N4C=NC5=C4N=CN=C5N)[C@H](O)[C@@H]3O)[C@@H](O)[C@H]2O)=C1

The same reaction in each source database:
- VMH DIHYDRO_DIGITOXINc: h + Nicotinamide adenine dinucleotide - reduced + Digitoxin => Nicotinamide adenine dinucleotide + 20,22-Dihydrodigitoxin
